Organism: Homo sapiens
Source: CellTypist, cell subtype

Members (6):
- APOC1, CTAG2, FAM178B, GATA2, TESPA1, TRAV24

Category: Early erythroid